Molybdopterin biosynthesis in Staphylococcus aureus (strain N315)

Class: Cofactor biosynthesis

Member: GTP 3',8-cyclase, gene moaA (SA2063), UniProt P65388, EC 4.1.99.22
  GTP + AH2 + S-adenosyl-L-methionine = (8S)-3',8-cyclo-7,8-dihydroguanosine 5'-triphosphate + 5'-deoxyadenosine + L-methionine + A + H(+) [RHEA:49576]
  Cofactors: [4Fe-4S] cluster
  Function: Catalyzes the cyclization of GTP to (8S)-3',8-cyclo-7,8-dihydroguanosine 5'-triphosphate.
  Evidence for the pathway: by sequence model
Member: Molybdenum cofactor biosynthesis protein B, gene moaB (SA2070), UniProt P99137
  Function: May be involved in the biosynthesis of molybdopterin.
Member: Cyclic pyranopterin monophosphate synthase, gene moaC (SA2069), UniProt P65395, EC 4.6.1.17
  (8S)-3',8-cyclo-7,8-dihydroguanosine 5'-triphosphate = cyclic pyranopterin phosphate + diphosphate [RHEA:49580]
  Function: Catalyzes the conversion of (8S)-3',8-cyclo-7,8-dihydroguanosine 5'-triphosphate to cyclic pyranopterin monophosphate (cPMP).
  Evidence for the pathway: by sequence model
Member: Molybdopterin synthase sulfur carrier subunit, gene moaD (SA2065), UniProt Q7A441
  Function: Involved in sulfur transfer in the conversion of molybdopterin precursor Z to molybdopterin.
Member: Molybdopterin synthase catalytic subunit, gene moaE (SA2066), UniProt P65401, EC 2.8.1.12
  2 [molybdopterin-synthase sulfur-carrier protein]-C-terminal-Gly-aminoethanethioate + cyclic pyranopterin phosphate + H2O = molybdopterin + 2 [molybdopterin-synthase sulfur-carrier protein]-C-terminal Gly-Gly + 2 H(+) [RHEA:26333] PMID:18092812
  Function: Converts molybdopterin precursor Z to molybdopterin. This requires the incorporation of two sulfur atoms into precursor Z to generate a dithiolene group. The sulfur is provided by MoaD.
Member: Molybdopterin molybdenumtransferase, gene moeA (SA2068), UniProt P99139, EC 2.10.1.1
  adenylyl-molybdopterin + molybdate = Mo-molybdopterin + AMP + H(+) [RHEA:35047]
  Cofactors: Mg(2+)
